Hemagglutinin-neuraminidase (gene HN, UniProt P12564, HMDBP14345)

Organism: Human parainfluenza 3 virus (strain TEX/12677/83)
EC: 3.2.1.18
Specific function: Attaches the virus to sialic acid-containing cell receptors and thereby initiating infection. Binding of HN protein to the receptor induces a conformational change that allows the F protein to trigger virion/cell membranes fusion (By similarity).Neuraminidase activity ensures the efficient spread of the virus by dissociating the mature virions from the neuraminic acid containing glycoproteins.
Domains: HN (PF00423)

Gene Ontology:
Biological process: virion attachment to host cell; viral entry into host cell
Cellular component: virion membrane; host cell plasma membrane; viral envelope; integral to membrane
Molecular function: exo-alpha-(2->3)-sialidase activity; exo-alpha-(2->6)-sialidase activity; exo-alpha-(2->8)-sialidase activity; host cell surface receptor binding

References:
PMID 2827373